sap130b (ZFIN:ZDB-GENE-070912-570)
Organism: Danio rerio
Type: Gene Ontology causal activity model

Annotated activities:
- sap130b acts causally upstream of or within larval locomotory behavior [PMID 25533962]
- sap130b acts causally upstream of or within thigmotaxis [PMID 25533962]
- sap130b acts causally upstream of or within floor plate formation [PMID 25533962]